Reaction: hydrogencarbonate [side 1] + glutathione [side 1] + Taurochenodeoxycholate [side 2] = hydrogencarbonate [side 2] + glutathione [side 2] + Taurochenodeoxycholate [side 1]
Mass and charge balanced. Transport between compartments.

The same reaction in each source database:
- BiGG: Reduced glutathione [extracellular] + Bicarbonate [extracellular] + Taurochenodeoxycholate [cytosol] = Reduced glutathione [cytosol] + Bicarbonate [cytosol] + Taurochenodeoxycholate [extracellular]

Names: Resistance-Nodulation-Cell Division (RND)
EC numbers: 2.A.60.1.14
Source identifiers: BiGG r2142
MetaNetX MNXR106039
